2-isopropylphenol degradation

4 reactions in ModelSEED biochemistry, ordered through shared intermediates.

1. 2-isopropylphenol-3-monooxygenase (rxn23425): NADH + O2 + H+ + 1-hydroxy-2-isopropylbenzene => H2O + NAD + 3-Isopropylcatechol. EC 1.14.13.-
2. 3-isopropylcatechol-1,2-dioxygenase (rxn23427): O2 + 3-Isopropylcatechol => H+ + 2-Hydroxy-6-oxo-7-methylocta-2,4-dienoate. EC 1.13.11.-
3. RXN-668.c (rxn24185): H2O + 2-Hydroxy-6-oxo-7-methylocta-2,4-dienoate => H+ + Isobutyrate + 2-keto-4-pentenoate. EC 3.7.1.-; dG'0 -16.8 +/- 0.6 kcal/mol (eQuilibrator)
4. unnamed reaction (rxn44939): H2O + 2-Hydroxy-6-oxo-7-methylocta-2,4-dienoate => H+ + Isobutyrate + (2Z)-2-hydroxypenta-2,4-dienoate. dG'0 -12.3 +/- 0.6 kcal/mol (eQuilibrator)

Classes: Aromatic Compound Degradation; Degradation/Utilization/Assimilation